Pathway: D-ribose degradation
Organism: Escherichia coli O157:H7 (strain EC4115 / EHEC)

Class: Carbohydrate metabolism

Sub-pathway: D-ribose 5-phosphate from beta-D-ribopyranose
Step 1 of 2: D-ribose pyranase, gene rbsD (ECH74115_5184), UniProt B5YY06, EC 5.4.99.62
  beta-D-ribopyranose = beta-D-ribofuranose [RHEA:25432]
  Location: Cytoplasm
  Evidence for the pathway: by sequence model
